# Tubulin beta-2A chain (gene TUBB2A, UniProt Q13885, HMDBP08602, locus 6p25)

Organism: Homo sapiens
Location: Cytoplasmic
General function: Involved in structural molecule activity
Specific function: Tubulin is the major constituent of microtubules. It binds two moles of GTP, one at an exchangeable site on the beta chain and one at a non-exchangeable site on the alpha-chain
Domains: Tubulin (PF00091), Tubulin_C (PF03953)

## Associated metabolites
Guanosine triphosphate

## Gene Ontology
Component: microtubule; macromolecular complex; protein complex
Function: guanyl nucleotide binding; gtpase activity; structural molecule activity; gtp binding; guanyl ribonucleotide binding; binding; nucleoside-triphosphatase activity; purine nucleotide binding; pyrophosphatase activity; hydrolase activity, acting on acid anhydrides, in phosphorus-containing anhydrides; hydrolase activity, acting on acid anhydrides; hydrolase activity; catalytic activity; nucleotide binding
Process: protein complex assembly; cellular process; cellular component organization or biogenesis; cellular component organization; cellular component assembly; macromolecular complex assembly; cellular protein complex assembly; microtubule-based process; microtubule-based movement; protein polymerization

## References
PMID 14574404, PMID 15489334, PMID 19690332, PMID 16959974, PMID 19524510